Organism: Homo sapiens

Components:
1. ACTL6A (Actin-like protein 6A, UniProt O96019)
2. TFPT (TCF3 fusion partner, UniProt P0C1Z6)
3. YY1 (Transcriptional repressor protein YY1, UniProt P25490)
4. INO80D (INO80 complex subunit D, UniProt Q53TQ3)
5. NFRKB (Nuclear factor related to kappa-B-binding protein, UniProt Q6P4R8)
6. INO80C (INO80 complex subunit C, UniProt Q6PI98)
7. INO80E (INO80 complex subunit E, UniProt Q8NBZ0)
8. MCRS1 (Microspherule protein 1, UniProt Q96EZ8)
9. INO80B (INO80 complex subunit B, UniProt Q9C086)
10. ACTR8 (Actin-related protein 8, UniProt Q9H981)
11. ACTR5 (Actin-related protein 5, UniProt Q9H9F9)
12. INO80 (Chromatin-remodeling ATPase INO80, UniProt Q9ULG1)
13. RUVBL2 (RuvB-like 2, UniProt Q9Y230)
14. RUVBL1 (RuvB-like 1, UniProt Q9Y265)
15. UCHL5 (Ubiquitin carboxyl-terminal hydrolase isozyme L5, UniProt Q9Y5K5)

Disease: Non-small cell lung cancer (NSCLC) (EFO_0003060): A carcinoma originating in the lung. Lung carcinomas usually arise from the epithelium that lines the bronchial tree (bronchogenic carcinomas), and are classified as small cell or non-small cell carcinomas. Non-small cell lung carcinomas are usually adenocarcinomas, squamous cell carcinomas, or large cell carcinomas. Metastatic carcinomas to the lung are also common, and can be difficult to distinguish from primary tumors. INO80 has a critical role in promoting oncogenic transcription and NSCLC tumorigenesis. The complex occupies enhancers near cancer-associated genes. Its binding leads to a more open chromatin state and enhanced genome accessibility, thereby activating oncogenic transcription to promote tumorigenesis.
EC: 3.6.4.12
Rhea reactions: RHEA:13065
Reactome: R-HSA-5689568
PDB structures: 2xsz, 4wlp, 4uf5
Evidence: physical interaction evidence used in manual assertion (ECO:0000353); intact:EBI-3892074
References: PMID 27257055, PMID 25407439, PMID 27641337, PMID 26340092, PMID 24792115, PMID 20971067, PMID 25016522, PMID 23979016, PMID 21303910

Complex: INO80 chromatin remodeling complex
Complex Portal accession: CPX-846
Also called: ACTL6A:ACTR5:ACTR8:INO80B:INO80C:INO80D:INO80E:INO80:MCRS1:NFRKB:RUVBL1:RUVBL2:Amida:YY1:UCHL5; ARP4:ACTR5:ACTR8:INO80B:INO80C:INO80D:INO80E:INO80:MCRS1:NFRKB:RUVBL1:RUVBL2:TFPT:YY1:UCHL5; BAF53A:ACTR5:ACTR8:INO80B:INO80C:INO80D:INO80E:INO80:MCRS1:NFRKB:RUVBL1:RUVBL2:TFPT:YY1:UCHL5

ATP-dependent nucleosome remodeling complex which slides mononucleosomes to a central position on a DNA template while tightly organizing nucleosomes within arrays. Functions in maintaining genome stability and removes H2AZ from nucleosomes. May play a largely repressive role in gene transcription, blocking H3K79 methylation and restricting transcription to gene units in euchromatin and away from silent regions, such as heterochromatin. Activates the expression of pluripotency factors by facilitating the recruitment of Mediator and Pol II at their promoters. Required for fork maintenance and progression in stalled replication forks. It is recruited to DNA damage sites and the ACTR8 subunit is required for this recruitment.

Properties: Composed of three modules that assemble with three distinct domains of the INO80 subunit: Subunits TFPT, INO80E, NFRKB, UCHL5, INO80D and MCRS1 assemble into a module with the INO80 NTD domain. Subunits INO80B, INO80C, ACTR5, RUVBL1 and RUVBL2 assemble into a module that includes the INO80 Snf2 ATPase domain. The INO80B subunit regulates ATPase activity in the complex and together with ACTR5, couples ATP hydrolysis to nucleosome sliding. Subunits ACTR8, ACTL6A and YY1 assemble into a module with the INO80 HSA/PTH domain. This module, together with INO80 Snf2 ATPase domain, is required for the ATP dependent nucleosome sliding activity.

Gene Ontology: cis-regulatory region sequence-specific DNA binding (GO:0000987); core promoter sequence-specific DNA binding (GO:0001046); positive regulation of transcription, DNA-templated (GO:0045893); regulation of DNA replication (GO:0006275); DNA-dependent ATPase activity (GO:0008094); Ino80 complex (GO:0031011); regulation of cell cycle (GO:0051726); regulation of chromosome organization (GO:0033044); regulation of embryonic development (GO:0045995); regulation of DNA repair (GO:0006282); telomere maintenance (GO:0000723); positive regulation of DNA repair (GO:0045739); positive regulation of telomere maintenance in response to DNA damage (GO:1904507); chromatin remodeling (GO:0006338); regulation of DNA strand elongation (GO:0060382); ATPase-dependent chromatin remodeler activity (GO:0140658)